Triptorelin Pamoate
Rattus norvegicus, Comparative Toxicogenomics Database, MeSH D017329

Triptorelin Pamoate results in decreased expression of mRNA:
- Pde6d, Pde9a, Prkg1 (PMID 20463352)

Triptorelin Pamoate results in decreased expression of protein:
- Lhb, Prkg1 (PMID 20463352)

Triptorelin Pamoate results in increased expression of protein:
- Lhb (PMID 3158510)

Interactions in context:
- testosterone enanthate inhibits the reaction [Triptorelin Pamoate inhibits the reaction [testosterone enanthate results in increased expression of NOS2 mRNA]] (PMID 20463352)
- testosterone enanthate inhibits the reaction [Triptorelin Pamoate inhibits the reaction [testosterone enanthate results in increased expression of NOS2 protein]] (PMID 20463352)
- Triptorelin Pamoate inhibits the reaction [testosterone enanthate results in increased expression of NOS2 mRNA] (PMID 20463352)
- Triptorelin Pamoate inhibits the reaction [testosterone enanthate results in increased expression of NOS2 protein] (PMID 20463352)
- [testosterone enanthate co-treated with Triptorelin Pamoate] results in increased expression of PDE5A mRNA (PMID 20463352)
- [testosterone enanthate co-treated with Triptorelin Pamoate] results in increased expression of PDE5A protein (PMID 20463352)
- testosterone enanthate promotes the reaction [Triptorelin Pamoate results in decreased expression of PRKG1 mRNA] (PMID 20463352)
- testosterone enanthate promotes the reaction [Triptorelin Pamoate results in decreased expression of PRKG1 protein] (PMID 20463352)
- Triptorelin Pamoate inhibits the reaction [Haloperidol results in increased expression of PRL protein] (PMID 3158510)
